Pathway: UMP biosynthesis via salvage pathway
Organism: Aliivibrio fischeri (strain MJ11) (Vibrio fischeri)

Class: Pyrimidine metabolism

Sub-pathway: UMP from uracil
Step 1 of 1: Uracil phosphoribosyltransferase, gene upp (VFMJ11_2062), UniProt B5FGY4, EC 2.4.2.9
  UMP + diphosphate = 5-phospho-alpha-D-ribose 1-diphosphate + uracil [RHEA:13017]
  Cofactors: Mg(2+)
  Regulation: Allosterically activated by GTP.
  Function: Catalyzes the conversion of uracil and 5-phospho-alpha-D-ribose 1-diphosphate (PRPP) to UMP and diphosphate.
  Evidence for the pathway: by sequence model

Sub-pathway: UMP from uridine
Step 1 of 1: Uridine kinase, gene udk (VFMJ11_1879), UniProt B5FG51, EC 2.7.1.48
  uridine + ATP = UMP + ADP + H(+) [RHEA:16825]
  cytidine + ATP = CMP + ADP + H(+) [RHEA:24674]
  Location: Cytoplasm
  Evidence for the pathway: by sequence model
